EC 3.4.24.79: pappalysin-1 (BRENDA) (part 1 of 2)
Reaction: Cleavage of the Met135-/-Lys bond in insulin-like growth factor binding protein (IGFBP)-4, and the Ser143-/-Lys bond in IGFBP-5
Class: Hydrolases > Acting on peptide bonds (peptidases) > Metalloendopeptidases
Synonyms: IGF binding protein-4 protease, IGF binding protein-4 specific proteinase, IGF-BP-4 proteinase, IGFBP proteinase, IGFBP-4 protease, insulin-like growth factor binding protein-4 protease, insulin-like growth factor-binding protein proteinase, More, PAPP-A, PAPP-A2, PAPPA, pappalysin-1, pregnancy associated plasma protein-A, pregnancy-associated plasma protein A, pregnancy-associated plasma protein-A, pregnancy-associated plasma protein-A2, pregnancy-related serine protease, protein IGF-BP 4 proteinase

Lawrence, J.B.; Oxvig, C.; Overgaard, M.T.; Sottrup-Jensen, L.; Gleich, G.J.; Hays L.G.; Yates, J.R.3rd; Conover, C.A. The insulin-like growth factor (IGF)-dependent IGF binding protein-4 protease secreted by human fibroblasts is pregnancy-associated plasma protein-A (1999), Proc. Natl. Acad. Sci. USA, 96, 3149-3153.
Organisms: Homo sapiens
Protein: PAPPA (Q13219)
Natural substrates and products: insulin-like growth factor binding protein-4 + H2O -> ?
Substrates and products: insulin-like growth factor binding protein-4 + H2O -> ? (product: is cleaved into a 14 kDa and a 18 kDa fragment)
Localisation: soluble (secreted)
Source tissue: fibroblast
Subunits: dimer (2 x 200000, SDS-PAGE)
Molecular weight: 400000 Da (nonreducing SDS-PAGE)
pH optimum: 7.5 (assay at)
Renaturation: microdialysis against water reverses high salt inhibition

Lawrence, J.B.; Bale, L.K.; Haddad, T.C.; Clarkson, J.T.; Conover, C.A. Characterization and partial purification of the insulin-like growth factor (IGF)-dependent IGF binding protein-4-specific protease from human fibroblast conditioned media (1999), Growth Horm. IGF Res., 9, 25-34.
Organisms: Homo sapiens
Natural substrates and products: insulin-like growth factor binding protein-4 + H2O -> ?
Substrates and products: cleavage of insulin-like growth factor binding protein-4 occurs only in presence of insulin-like growth factor-II
Metals and ions: Zn2+ (Zn2+ binding metalloprotease)
Inhibitors (-): beta-mercaptoethanol; SDS
Localisation: soluble (secreted)
Post-translational modification: glycoprotein
Molecular weight: 400000 Da (more than, gel filtration)
Thermal stability: 37 °C (10 min, no loss of activity); 55 °C (10 min, no loss of activity); 70-95 °C (10 min, complete inactivation)
Stability: high salt condition, SDS, or beta-mercaptoethanol inhibit; Triton X-100, Tween-20, NP-40, sodium azide, glycerol do not affect enzyme activity
Storage: -30°C, 1 year, no loss of activity; 4°C, 3 days, no loss of activity

Chelius, D.; Conover, C.A.; Baldwin, M.A.; Spencer, E.M. Characterization of the enzymatic specificity of the IGF-dependent insulin-like growth factor binding protein-4 (IGFBP-4) protease (2000), Growth Horm. IGF Res., 10, 360-366.
Organisms: Homo sapiens
Natural substrates and products: insulin-like growth factor binding protein-4 + H2O -> ?
Substrates and products: insulin-like growth factor binding protein-4 + H2O -> ? (substrate may be human or recombinant mouse protein, cleavage at carboxy-terminal side of Met131 of the rat protein)
Localisation: soluble (secreted)
Source tissue: fibroblast

Laursen, L.S.; Overgaard, M.T.; Soe, R.; Boldt, H.B.; Sottrup-Jensen, L.; Giudice, L.C.; Conover, C.A.; Oxvig, C. Pregnancy-associated plasma protein-A (PAPP-A) cleaves insulin-like growth factor binding protein (IGFBP)-5 independent of IGF: implications for the mechanism of IGFBP-4 proteolysis by PAPP-A (2001), FEBS Lett., 504, 36-40.
Organisms: Homo sapiens
Reaction and mechanism: Cleavage of the Met135-/-Lys bond in insulin-like growth factor binding protein (IGFBP)-4, and the Ser143-/-Lys bond in IGFBP-5 (mechanism)
Natural substrates and products: insulin-like growth factor binding protein-4 + H2O -> ?
Substrates and products: insulin-like growth factor binding protein-5 + H2O -> ? (cleavage occurs between Ser143 and Lys144); cleavage of insulin-like growth factor binding protein-5 does not require insulin-like growth factor; cleavage of insulin-like growth factor binding protein-4 occurs only in presence of insulin-like growth factor-II

Conover, C.A.; Durham, S.K.; Zapf, J.; Masiarz, F.R.; Kiefer, M.C. Cleavage analysis of insulin-like growth factor (IGF)-dependent IGF-binding protein-4 proteolysis and expression of protease-resistant IGF-binding protein-4 mutants (1995), J. Biol. Chem., 270, 4395-4400.
Organisms: Homo sapiens
Natural substrates and products: insulin-like growth factor binding protein-4 + H2O -> ?; enzyme may be involved in modulating cellular response to insulin-like growth factor-I
Substrates and products: insulin-like growth factor binding protein-4 + H2O -> ? (cleavage at Met135 of the human substrate)
Source tissue: fibroblast; osteoblast

Qin, X.; Byun, D.; Lau, K.H.W.; Baylink, D.J.; Mohan, S. Evidence that the interaction between insulin-like growth factor (IGF)-II and IGF binding protein (IGFBP)-4 is essential for the action of the IGF-II-dependent IGFBP-4 protease (2000), Arch. Biochem. Biophys., 379, 209-216.
Organisms: Homo sapiens
Reaction and mechanism: Cleavage of the Met135-/-Lys bond in insulin-like growth factor binding protein (IGFBP)-4, and the Ser143-/-Lys bond in IGFBP-5 (mechanism)
Natural substrates and products: interaction between insulin-like growth factor-II and insulin-like growth factor binding protein-4 is required for proteolysis
Substrates and products: insulin-like growth factor binding protein-4 + H2O -> ? (mutants of insulin-like growth factor binding protein-4); cleavage of insulin-like growth factor binding protein-4 occurs only in presence of insulin-like growth factor-II
Activators (+): IGF (PAPP-A activity is dependent on presence of insulin-like growth factor-II)
Source tissue: osteoblast

Laursen, L.S.; Overgaard, M.T.; Weyer, K.; Boldt, H.B.; Ebbesen, P.; Christiansen, M.; Sottrup-Jensen, L.; Giudice, L.C.; Oxvig, C. Cell surface targeting of pregnancy-associated plasma protein A proteolytic activity (2002), J. Biol. Chem., 277, 47225-47234.
Organisms: Homo sapiens
Reaction and mechanism: Cleavage of the Met135-/-Lys bond in insulin-like growth factor binding protein (IGFBP)-4, and the Ser143-/-Lys bond in IGFBP-5 (mechanism)
Substrates and products: insulin-like growth factor binding protein-5 + H2O -> ? (cleavage by PAPP-A and PAPP-A2)
Localisation: soluble (PAPP-A reversibly binds to cell surface, while PAPP-A2 does not)

Sun, I.Y.C.; Overgaard, M.T.; Oxvig, C.; Giudice, L.C. Pregnancy-associated plasma protein A proteolytic activity is associated with the human placental trophoblast cell membrane (2002), J. Clin. Endocrinol. Metab., 87, 5235-5240.
Organisms: Homo sapiens
Activators (+): IGF (PAPP-A activity is dependent on presence of insulin-like growth factor-II)
Inhibitors (-): EDTA (5 mM); EGTA (5 mM)
Source tissue: decidua; placenta; trophoblast

Giudice, L.C.; Conover, C.A.; Bale, L.; Faessen, G.H.; Ilg, K.; Sun, I.; Imani, B.; Suen, L.F.; Irwin, J.C.; Christiansen, M.; Overgaard, M.T.; Oxvig, C. Identification and regulation of the IGFBP-4 protease and its physiological inhibitor in human trophoblasts and endometrial stroma: Evidence for paracrine regulation of IGF-II bioavailability in the placental bed during human implantation (2002), J. Clin. Endocrinol. Metab., 87, 2359-2366.
Organisms: Homo sapiens
Natural substrates and products: interaction between insulin-like growth factor-II and insulin-like growth factor binding protein-4 is required for proteolysis
Activators (+): IGF
Inhibitors (-): pro-eosinophil major basic protein (physiological inhibitor)
Source tissue: decidua; trophoblast

Byun, D.; Mohan, S.; Yoo, M.; Sexton, C.; Baylink, D.J.; Qin, X. Pregnancy-associated plasma protein-A accounts for the insulin-like growth factor (IGF)-binding protein-4 (IGFBP-4) proteolytic activity in human pregnancy serum and enhances the mitogenic activity of IGF by degrading IGFBP-4 in vitro (2001), J. Clin. Endocrinol. Metab., 86, 847-854.
Organisms: Homo sapiens
Natural substrates and products: enzyme enhances bioactivity of insulin-like growth factors in vitro
Substrates and products: insulin-like growth factor binding protein-5 + H2O -> ? (substrate of PAPP-A); no substrate: insulin-like growth factor binding protein-3

Rivera, G.M.; Fortune, J.E. Selection of the dominant follicle and insulin-like growth factor (IGF)-binding proteins: Evidence that pregnancy-associated plasma protein A contributes to proteolysis of IGF-binding protein 5 in bovine follicular fluid (2003), Endocrinology, 144, 437-446.
Organisms: Bos taurus
Natural substrates and products: enzyme activity is a determinant of follicular fate
Substrates and products: insulin-like growth factor binding protein-4 + H2O -> ?; insulin-like growth factor binding protein-5 + H2O -> ?
Metals and ions: Zn2+
Inhibitors (-): 1,10-phenanthroline (10 mM, complete inhibition); EDTA (5 mM); not inhibitory: pepstatin A, E-64, chymostatin, aprotinin, PMSF
Localisation: soluble
Source tissue: ovarian follicle
Subunits: x * 400000, SDS-PAGE
Molecular weight: 400000 Da (x * 400000, SDS-PAGE)

Mazerbourg, S.; Overgaard, M.T.; Oxvig, C.; Christiansen, M.; Conover, C.A.; Laurendeau, I.; Vidaud, M.; Tosser-Klopp, G.; Zapf, J.; Monget, P. Pregnancy-associated plasma protein-A (PAPP-A) in ovine, bovine, porcine, and equine ovarian follicles: involvement in IGF binding protein-4 proteolytic degradation and mRNA expression during follicular development (2001), Endocrinology, 142, 5243-5253.
Organisms: Bos taurus, Equus caballus, Ovis ammon, Sus scrofa
Substrates and products: insulin-like growth factor binding protein-4 + H2O -> ? [Sus scrofa, Bos taurus, Equus caballus, Ovis ammon]
Activators (+): IGF (PAPP-A activity is dependent on presence of insulin-like growth factor) [Sus scrofa, Bos taurus, Equus caballus, Ovis ammon]
Source tissue: ovarian follicle [Sus scrofa, Bos taurus, Equus caballus, Ovis ammon]

Smith, E.P.; Kamyar, A.; Niu, W.; Wang, J.; Cercek, B.; Chernausek, S.D.; Fagin, J.A. IGF-binding protein-4 expression and IGF-binding protein-4 protease activity are regulated coordinately in smooth muscle during postnatal development and after vascular injury (2001), Endocrinology, 142, 4420-4427.
Organisms: Rattus norvegicus
Substrates and products: insulin-like growth factor binding protein-4 + H2O -> ?
Localisation: soluble (secreted)
Source tissue: smooth muscle

Miyakoshi, N.; Qin, X.; Kasukawa, Y.; Richman, C.; Srivastava, A.K.; Baylink, D.J.; Mohan, S. Systemic administration of insulin-like growth factor (IGF)-binding protein-4 (IGFBP-4) increases bone formation parameters in mice by increasing IGF bioavailability via an IGFBP-4 protease-dependent mechanism (2001), Endocrinology, 142, 2641-2648.
Organisms: Mus musculus
Substrates and products: insulin-like growth factor binding protein-4 + H2O -> ?
Application: medicine (administation of insulin-like growth factor binding protein (IGFBP)-4 causes significant increase in bone formation parameters, possibly through increased IGF bioavailability via proteolysis of insulin-like growth factor binding protein (IGFBP)-4)

Parker, A.; Gockerman, A.; Busby, W.H.; Clemmons, D.R. Properties of an insulin-like growth factor-binding protein-4 protease that is secreted by smooth muscle cells (1995), Endocrinology, 136, 2470-2476.
Organisms: Sus scrofa
Substrates and products: serine protease
Metals and ions: Ca2+
Inhibitors (-): 1,10-phenanthroline; 3,4-dichloroisocoumarin; alpha1-Aantichymotrypsin (potent inhibitor); EDTA; heparin (up to 60% inhibition)
Source tissue: smooth muscle
Renaturation: readdition of 5 mM Ca2+, but not of 0.1 mM Zn2+, restores EDTA-treated enzyme

Conover, C.A.; Harrington, S.C.; Bale, L.K.; Oxvig, C. Surface association of pregnancy-associated plasma protein-A accounts for its colocalization with activated macrophages (2007), Am. J. Physiol. Heart Circ. Physiol., 292, H994-H1000.
Organisms: Homo sapiens
Natural substrates and products: IGF-binding protein-4 + H2O -> ? (i.e. IGFBP-4); activated macrophage regulation of PAPP-A expression, co-localization of macophages and PAPP-A is involved in development of vulnerable plaques, overview
Localisation: cell surface (surface association of PAPP-A accounts for its colocalization with activated macrophages in human atherosclerotic plaque, immunohistochemic analysis, overview)
Variants: a mutant chimeric variant of PAPP-A, which is replaced in part by PAPP-A2 sequences, retains functionality as a protease but is unable to bind surface-associated glycosaminoglycan and shows no macrophage association or internalization
pH optimum: 7.6 (assay at)
Temperature optimum: 37 °C (assay at)
Names used: PAPP-A; pregnancy-associated plasma protein-A

Gyrup, C.; Oxvig, C. Quantitative analysis of insulin-like growth factor-modulated proteolysis of insulin-like growth factor binding protein-4 and -5 by pregnancy-associated plasma protein-A (2007), Biochemistry, 46, 1972-1980.
Organisms: Homo sapiens
Reaction and mechanism: Cleavage of the Met135-/-Lys bond in insulin-like growth factor binding protein (IGFBP)-4, and the Ser143-/-Lys bond in IGFBP-5 (the mechanism of IGF-modulated proteolysis of IGFBP-4 and -5 involves changes in both the recognition of substrate and the turnover rate)
Natural substrates and products: IGF-binding protein-4 + H2O -> ? (regulation of insulin-like growth factor bioavailability through cleavage of the inhibitory binding protein is an important mechanism for the control of growth and development of vertebrate cells); IGF-binding protein-5 + H2O -> ? (regulation of insulin-like growth factor bioavailability through cleavage of the inhibitory binding protein is an important mechanism for the control of growth and development of vertebrate cells)
Substrates and products: IGF-binding protein-2 + H2O -> ? (i.e. IGFBP-2, low activity); IGF-binding protein-4 + H2O -> ? (i.e. IGFBP-4); IGF-binding protein-5 + H2O -> ? (i.e. IGFBP-5); IGFBP-4 + H2O -> ?; IGFBP-5 + H2O -> ?
Metals and ions: Ca2+; Zn2+ (PAPP-A is a metzincin metalloproteinase)
Activators (+): IGF-I (the rate of IGFBP-4 proteolysis is dramatically increased upon addition of IGF-I or -II with IGF-II being more potent than IGF-I, while IGFBP-5 cleavage is slightly inhibited, the mechanism of IGF-modulated proteolysis of IGFBP-4 and -5 involves changes in both the recognition of substrate and the turnover rate, overview); IGF-II (the rate of IGFBP-4 proteolysis is dramatically increased upon addition of IGF-I or -II with IGF-II being more potent than IGF-I, while IGFBP-5 cleavage is slightly inhibited, the mechanism of IGF-modulated proteolysis of IGFBP-4 and -5 involves changes in both the recognition of substrate and the turnover rate, overview)
Inhibitors (-): IGF-I (the rate of IGFBP-4 proteolysis is dramatically increased upon addition of IGF-I or -II with IGF-II being more potent than IGF-I, while IGFBP-5 cleavage is slightly inhibited, overview); IGF-II (the rate of IGFBP-4 proteolysis is dramatically increased upon addition of IGF-I or -II with IGF-II being more potent than IGF-I, while IGFBP-5 cleavage is slightly inhibited, overview)
KM: kinetics; 0.00031 mM for IGFBP-5 (pH 7.5, 37°C, in absence of IGF); 0.00041 mM for IGFBP-5 (pH 7.5, 37°C, in presence of IGF-I); 0.00045 mM for IGFBP-4 (pH 7.5, 37°C, in presence of IGF-II); 0.00064 mM for IGFBP-5 (pH 7.5, 37°C, in presence of IGF-II); 0.00163 mM for IGFBP-4 (pH 7.5, 37°C, in presence of IGF-I)
kcat: 0.31 s-1 for IGFBP-5 (pH 7.5, 37°C, in presence of IGF-I); 0.47 s-1 for IGFBP-5 (pH 7.5, 37°C, in presence of IGF-II); 0.64 s-1 for IGFBP-4 (pH 7.5, 37°C, in presence of IGF-II); 0.75 s-1 for IGFBP-5 (pH 7.5, 37°C, in absence of IGF); 0.89 s-1 for IGFBP-4 (pH 7.5, 37°C, in presence of IGF-I)
pH optimum: 7.5 (assay at)
Temperature optimum: 37 °C (assay at)
Names used: PAPP-A; pregnancy-associated plasma protein-A

Iversen, K.K.; Teisner, A.S.; Teisner, B.; Kliem, A.; Bay, M.; Kirk, V.; Nielsen, H.; Boesgaard, S.; Grande, P.; Clemmensen, P. Pregnancy-associated plasma protein A in non-cardiac conditions (2008), Clin. Biochem., 41, 548-553.
Organisms: Homo sapiens
Source tissue: heart
Application: diagnostics (the enzyme is a highly specific marker for coronary heart disease)
Names used: PAPP-A; pregnancy-associated plasma protein A

Mueller, T.; Dieplinger, B.; Poelz, W.; Haltmayer, M. Increased pregnancy-associated plasma protein-A as a marker for peripheral atherosclerosis: results from the Linz Peripheral Arterial Disease Study (2006), Clin. Chem., 52, 1096-1103.
Organisms: Homo sapiens
Protein: healthy individuals and patients with symptomatic atherosclerotic, i.e. chronic limb ischemia
Natural substrates and products: PAPP-A is involved in acute coronary syndrome, and is associated with atherosclerotic peripheral arterial disease, PAD, i.e. chronic limb ischemia, overview
Metals and ions: Zn2+ (PAPP-A is a zinc-binding metalloproteinase)
Specific activity: serum PAPP-A concentrations are measured with an enzymatically amplified 2-step sandwich-type immunoassay
Localisation: extracellular
Source tissue: serum
Application: diagnostics (increased pregnancy-associated plasma protein-A is a marker for peripheral atherosclerosis, Linz Peripheral Arterial Disease Study)
Names used: PAPP-A; pregnancy-associated plasma protein-A

Consuegra-Sanchez, L.; Petrovic, I.; Cosin-Sales, J.; Holt, D.W.; Christiansen, M.; Kaski, J.C. Prognostic value of circulating pregnancy-associated plasma protein-A (PAPP-A) and proform of eosinophil major basic protein (pro-MBP) levels in patients with chronic stable angina pectoris (2008), Clin. Chim. Acta, 391, 18-23.
Organisms: Homo sapiens
Natural substrates and products: pregnancy-associated plasma protein-A, PAPP-A, levels and the PAPP-A to eosinophile major basic protein, proMBP, ratio is increased in patients with acute coronary syndrome, overview
Specific activity: immunohistochemic analysis of enzyme levels in patients with acute coronary disease
Names used: PAPP-A; pregnancy-associated plasma protein-A

Qin, X.; Wergedal, J.E.; Rehage, M.; Tran, K.; Newton, J.; Lam, P.; Baylink, D.J.; Mohan, S. Pregnancy-associated plasma protein-A increases osteoblast proliferation in vitro and bone formation in vivo (2006), Endocrinology, 147, 5653-5661.
Organisms: Homo sapiens
Natural substrates and products: IGF-binding protein-2 + H2O -> ?; IGF-binding protein-4 + H2O -> ?; IGF-binding protein-5 + H2O -> ?; PAPP-A enhances IGF action by increasing its bioavailability, overview
Source tissue: osteoblast (expression analysis, overview)
Variants: construction of transgenic mice overexpressing the enzyme, osteoblasts of transgenic mice show increased IGFBP-4 proteolysis and increased free IGF-I concentration. Calvarial bone thickness, bone marrow cavity, and skull bone mineral density are significantly increased in transgenic mice, bone size-related parameters in femur and tibia such as total bone area and periosteal circumference are significantly increased in transgenic mice. Bone formation rate and osteoid surface are increased by more than 2fold, whereas bone resorbing surface is unaffected. These anabolic effects are sustained with aging, phenotype overview
Cloning: expression of the enzyme in transgenic mice, expression of FLAG-tagged enzyme in primary mouse osteoblasts
Application: medicine (enhancing IGF bioavailability by PAPP-A can be a powerful strategy in the treatment of certain metabolic diseases such as osteoporosis)
Names used: PAPP-A; pregnancy-associated plasma protein-A

Rehage, M.; Mohan, S.; Wergedal, J.E.; Bonafede, B.; Tran, K.; Hou, D.; Phang, D.; Kumar, A.; Qin, X. Transgenic overexpression of pregnancy-associated plasma protein-A increases the somatic growth and skeletal muscle mass in mice (2007), Endocrinology, 148, 6176-6185.
Organisms: Homo sapiens
Variants: PAPP-A overexpression in transgenic mice leads to increased somatic groath and skeletal muscle mass, phenotype, overview
Cloning: overexpression in transgenic mice heart, brain, liver, kidney, forearm, and spleen, expression analysis, overview
Names used: PAPP-A; pregnancy-associated plasma protein-A

Boldt, H.B.; Conover, C.A. Pregnancy-associated plasma protein-A (PAPP-A): a local regulator of IGF bioavailability through cleavage of IGFBPs (2007), Growth Horm. IGF Res., 17, 10-18.
Organisms: Caenorhabditis elegans, Danio rerio, Drosophila melanogaster, Homo sapiens, Mus musculus, Rattus norvegicus, Takifugu rubripes, Tetraodon nigroviridis, Xenopus laevis
Natural substrates and products: IGF-binding protein-4 + H2O -> ? (i.e. IGFBP-4) [Homo sapiens]; regulation of enzyme expression, e.g. by pro-inflammatory cytokines involved in repair responses, especially TNFalpha and interleukin 1-beta, the enzyme is involved in cardiovascular disease, overview [Homo sapiens]
Substrates and products: domain structure and function, overview, the enzyme performs autocatalytic cleavage [Homo sapiens]
Metals and ions: Zn2+ (zinc endoprotease, the enzyme contains the zinc-binding consensus sequence HEXXHXXGXXH) [Drosophila melanogaster, Mus musculus, Homo sapiens, Rattus norvegicus, Xenopus laevis, Caenorhabditis elegans, Danio rerio, Takifugu rubripes, Tetraodon nigroviridis]
Activators (+): the enzyme expression in fibroblasts is stimulated by pro-inflammatory cytokines involved in repair responses, especially TNFalpha and interleukin 1-beta, the stimulation is inhibited by resveratrol [Homo sapiens]
Localisation: extracellular [Homo sapiens]
Source tissue: artery [Homo sapiens]; fibroblast [Homo sapiens]; heart (coronary artery smooth muscle cells) [Homo sapiens]; smooth muscle cell [Homo sapiens]
Post-translational modification: proteolytic modification (the enzyme performs autocatalytic cleavage) [Homo sapiens]
Variants: construction of enzyme knockout mice, dwarf phenotype with decreased body size and IGF-II deficiency, overview [Mus musculus]
Subunits: primary sequence, structure motifs, and domain structure and function, the first 350 amino acid residues comprise the proteolytic domain, overview [Homo sapiens]
Cloning: DNA and amino acid sequence determination and anaylsis, sequence comparisons [Homo sapiens]
Application: diagnostics (PAPP-A is a circulating biomarker for acute coronary syndrome) [Homo sapiens]
Names used: PAPP-A [Drosophila melanogaster, Mus musculus, Homo sapiens, Rattus norvegicus, Xenopus laevis, Caenorhabditis elegans, Danio rerio, Takifugu rubripes, Tetraodon nigroviridis]; pregnancy-associated plasma protein-A [Drosophila melanogaster, Mus musculus, Homo sapiens, Rattus norvegicus, Xenopus laevis, Caenorhabditis elegans, Danio rerio, Takifugu rubripes, Tetraodon nigroviridis]

Glerup, S.; Kloeverpris, S.; Laursen, L.S.; Dagnaes-Hansen, F.; Thiel, S.; Conover, C.A.; Oxvig, C. Cell surface detachment of pregnancy-associated plasma protein-A requires the formation of intermolecular proteinase-inhibitor disulfide bonds and glycosaminoglycan covalently bound to the inhibitor (2007), J. Biol. Chem., 282, 1769-1778.
Organisms: Homo sapiens
Natural substrates and products: IGF-binding protein-4 + H2O -> ? (PAPP-A promotes cell growth causing the release of bound insulin-like growth factors); IGF-binding protein-5 + H2O -> ? (PAPP-A promotes cell growth causing the release of bound insulin-like growth factors); in human pregnancy, the majority of PAPP-A circulates as a disulfide-bonded complex with its inhibitor, the proform of eosinophil major basic protein, i.e. proMBP
Substrates and products: IGF-binding protein-4 + H2O -> ? (i.e. IGFBP-4); IGF-binding protein-5 + H2O -> ? (i.e. IGFBP-5)
Metals and ions: Zn2+ (the enzyme is a metzincin metalloproteinase)
Inhibitors (-): proform of eosinophil major basic protein (i.e. proMBP, the glycosaminoglycan of proMBP is not required for PAPP-A-proMBP complex formation, while proMBP residues His137, Ser178, Arg179, and Asn181 are important for the recognition of PAPP-A, complex formation increases the half-life of enzyme and inhibitor, the PAPP-A-proMBP complex is formed at the cell surface in vivo rather than in the circulation, the redox potential of the tissue microenvironment controls the process, chondroitin or dermatan sulfate do not have any effect on complex formation)
KM: PAPP-A-proMBP complex formation kinetics, overview
Localisation: cell surface (detachment of pregnancy-associated plasma protein-A requires the formation of intermolecular proteinase-inhibitor disulfide bonds and glycosaminoglycan covalently bound to the inhibitor, mechanism, overview, the PAPP-A-proMBP complex is unable to bind to the cell surface); extracellular; the PAPP-A-proMBP complex is formed at the cell surface in vivo rather than in the circulation, the redox potential of the tissue microenvironment controls the process, chondroitin or dermatan sulfate do not have any effect on complex formation
Source tissue: in human pregnancy, the majority of PAPP-A circulates as a disulfide-bonded complex with its inhibitor, the proform of eosinophil major basic protein, i.e. proMBP, the PAPP-A-proMBP complex is unable to bind to the cell surface; placenta (cell surface)
Variants: E483A (a proteolytically inactive PAPP-A mutant)
Stability: half-life of circulating PAPP-A and proMBP in complex is severalfold higher than both of the uncomplexed proteins
Cloning: expression of PAPP-A wild-type and mutant E483A in HEK-293T cells, co-expression with inhibitor proMBP
Purification: recombinant PAPP-A wild-type and mutant E483A from HEK-293T cells by immunoaffinity chromatography
Names used: PAPP-A; pregnancy-associated plasma protein-A

Mikkelsen, J.H.; Gyrup, C.; Kristensen, P.; Overgaard, M.T.; Poulsen, C.B.; Laursen, L.S.; Oxvig, C. Selective inhibition of the proteolytic activity of pregnancy-associated plasma protein-A by targeting substrate exosite binding (2008), J. Biol. Chem., 283, 16772-16780.
Organisms: Homo sapiens
Protein: isozymes PAPP-A and PAPP-A2
Natural substrates and products: IGF-binding protein-4 + H2O -> ? (i.e. IGFBP-4); IGF-binding protein-5 + H2O -> ? (i.e. IGFBP-5); inhibition of IGF signaling is relevant in human disease, and several drugs in development target the IGF receptor, overview
Substrates and products: IGF-binding protein-4 + H2O -> ? (i.e. IGFBP-4, PAPP-A cleaves IGFBP-4 at a single site in the central domain causing the release of bioactive IGF); IGF-binding protein-5 + H2O -> ? (i.e. IGFBP-5, PAPP-A cleaves IGFBP-5 at a single site in the central domain causing the release of bioactive IGF)
Metals and ions: Ca2+ (the LNR module reversibly binds a calcium ion and that bound calcium is required for antibody binding); Zn2+ (zinc metalloproteinase)
Inhibitors (-): monoclonal phage-derived scFv antibodies selectively inhibit the cleavage of IGFBP-4 by PAPP-A, none of the antibodies inhibit the homologous proteinase PAPP-A2, which allowed mapping of antibody binding by means of chimeras between PAPP-A and PAPP-A2 to the C-terminal Lin12-Notch repeat module, separated from the proteolytic domain by almost 1000 amino acids, the LNR module requires bound calcium for antibody binding, selective inhibition of IGFBP-4 cleavage by interference with exosite binding, binding site mapping, overview; PAC1 (specific monoclonal antibody inhibiting PAPP-A activity against IGFBP-4, only slight inhibition of IGFBP-5 proteolysis)
Ki: 0.0000012 mM for PAC1 antibody (pH 7.5, 37°C, inhibition of PAPP-A)
Variants: E483A (a proteolytically inactive PAPP-A mutant); construction of chimeras between PAPP-A and PAPP-A2 of human and murine sequences, overview
pH optimum: 7.5 (assay at)
Temperature optimum: 37 °C (assay at)
Cloning: expression of His-tagged wild-type and mutant chimeric PAPP-A and PAPP-A2 in HEK-293T cells
Purification: recombinant His-tagged wild-type and mutant chimeric PAPP-A and PAPP-A2 from HEK-293T cells
Names used: PAPP-A; PAPP-A2; pregnancy-associated plasma protein-A

Miller, B.S.; Bronk, J.T.; Nishiyama, T.; Yamagiwa, H.; Srivastava, A.; Bolander, M.E.; Conover, C.A. Pregnancy associated plasma protein-A is necessary for expeditious fracture healing in mice (2007), J. Endocrinol., 192, 505-513.
Organisms: Mus musculus
Natural substrates and products: IGF-binding protein-4 + H2O -> ? (i.e. IGFBP-4); pregnancy associated plasma protein-A is involved in regulation of IGF bioavailability and in skeletal development and injury repair, responses is necessary for expeditious fracture healing in mice, mechanism for PAPP-A regulation of IGF action, overview
Source tissue: bone; callus (of bone fracture in the mid-shaft); osteoblast
Variants: construction of PAPP-A knockout mice, which show impaired post-fracture, bony bridging of a mid-shaft fracture callus, the mutant mice show reduced amount of intramembranous bone formation, cartilage production, endochondral ossification and remodeling compared to wild-type mice, overview
pH optimum: 7.4 (assay at)
Temperature optimum: 37 °C (assay at)
Names used: PAPP-A; pregnancy associated plasma protein-A

Sudo, N.; Shimizu, T.; Kawashima, C.; Kaneko, E.; Tetsuka, M.; Miyamoto, A. Insulin-like growth factor-I (IGF-I) system during follicle development in the bovine ovary: relationship among IGF-I, type 1 IGF receptor (IGFR-1) and pregnancy-associated plasma protein-A (PAPP-A) (2007), Mol. Cell. Endocrinol., 264, 197-203.
Organisms: Bos taurus
Natural substrates and products: PAPP-A stimulated by follicle stimulating hormone plays a crucial role for the insulin-like growth factor-I system in bovine follicular development
Activators (+): follicle stimulating hormone and 17beta-estradiol stimulate PAPP-A expression in granulosa cells, overview
Source tissue: granulosa cell (enzyme expression during follicular development and in cell culture); theca interna
Names used: PAPP-A; pregnancy-associated plasma protein-A

Hajek, P.; Macek, M.; Hladikova, M.; Houbova, B.; Alan, D.; Durdil, V.; Fiedler, J.; Maly, M.; Ostadal, P.; Veselka, J.; Krebsova, A. Pregnancy-associated plasma protein A and proform eosinophilic major basic protein in the detection of different types of coronary artery disease (2008), Physiol. Res., 57, 23-32.
Organisms: Homo sapiens
Natural substrates and products: the enzyme is involved in coronary artery disease, e.g. angina pectoris or acute myocardia infarction, independent of gender or age, PAPP-A/proMBP levels do not correlate with cardiac troponin I in patients, the PAPP-A/proMBP complex is involved in processes preceding vulnerable plaque development in acute coronary syndrome, overview
Inhibitors (-): proform of eosinophil major basic protein (i.e. proMBP, complex formation with PAPP-A)
Specific activity: enzyme activity and enzyme-inhibitor complex levels in healthy persons and patients with coronary disease, overview
Localisation: extracellular
Source tissue: artery (coronary); blood; heart
Names used: PAPP-A; pregnancy-associated plasma protein-A

Boldt, H.B.; Glerup, S.; Overgaard, M.T.; Sottrup-Jensen, L.; Oxvig, C. Definition, expression, and characterization of a protein domain in the N-terminus of pregnancy-associated plasma protein-A distantly related to the family of laminin G-like modules (2006), Protein Expr. Purif., 48, 261-273.
Organisms: Homo sapiens
Natural substrates and products: IGF-binding protein-4 + H2O -> ? (i.e. IGFBP-4)
Substrates and products: IGF-binding protein-5 + H2O -> ? (i.e. IGFBP-5)
Subunits: dimer (homodimer, a laminin G-like module is contained within the N-terminal region, secondary structure prediction and sequence alignment, overview)
Molecular weight: 400000 Da
Temperature optimum: 37 °C (assay at)
Cloning: expression of the His6-tagged PAPP-A laminin G domain in Escherichia coli, expression of wild-type andtruncation mutant enzymes, comparising residues 1-310, in HEK293T cells
Purification: recombinant His6-tagged PAPP-A laminin G domain from Escherichia coli by nickel affinity chromatography
Names used: IGFBP proteinase; insulin-like growth factor-binding protein proteinase; PAPP-A and PAPP-A2 are unique members in the group of laminin G proteins, the pappalysins represent examples where LG modules are associated with proteinases; PAPP-A; pregnancy-associated plasma protein-A